Relations of Homo sapiens RPS8P8 in Comparative Toxicogenomics Database, through Pathway Commons

RPS8P8 is affected by chloropicrin [PMID 26352163].